MNXR170147: reaction in the MetaNetX namespace

Reaction: NADH + H(+) + 7-oxotaurolithocholate = taurochenodeoxycholate + NAD(+)
Mass and charge balanced.
Compounds:
- NADH (MNXM10; chebi:57945), C21H27N7O14P2, charge -2, SMILES NC(=O)C1=CN([C@@H]2O[C@H](COP(=O)([O-])OP(=O)([O-])OC[C@H]3O[C@@H](N4C=NC5=C4N=CN=C5N)[C@H](O)[C@@H]3O)[C@@H](O)[C@H]2O)C=CC1
- H(+) (MNXM1; mnx:PROTON), H, charge 1, SMILES [H+]
- 7-oxotaurolithocholate (MNXM745344; chebi:137724), C26H42NO6S, charge -1, SMILES C[C@H](CCC(=O)NCCS(=O)(=O)[O-])[C@H]1CC[C@H]2[C@@H]3C(=O)C[C@@H]4C[C@H](O)CC[C@]4(C)[C@H]3CC[C@]12C
- taurochenodeoxycholate (MNXM731821; chebi:9407), C26H44NO6S, charge -1, SMILES C[C@H](CCC(=O)NCCS(=O)(=O)[O-])[C@H]1CC[C@H]2[C@@H]3[C@H](O)C[C@@H]4C[C@H](O)CC[C@]4(C)[C@H]3CC[C@]12C
- NAD(+) (MNXM8; chebi:57540), C21H26N7O14P2, charge -1, SMILES NC(=O)C1=CC=C[N+]([C@@H]2O[C@H](COP(=O)([O-])OP(=O)([O-])OC[C@H]3O[C@@H](N4C=NC5=C4N=CN=C5N)[C@H](O)[C@@H]3O)[C@@H](O)[C@H]2O)=C1

The same reaction in each source database:
- Rhea 53824: taurochenodeoxycholate + NAD(+) = 7-oxotaurolithocholate + NADH + H(+)
